Negative regulation of the Rab11-Rab8-Rabin8 cascade-mediated preciliary trafficking by WDR44 (Human)
GO-CAM causal activity model. Organism: Homo sapiens.

Activities in causal order:
1. lysophosphatidic acid receptor activity, enabled by LPAR1 [PMID 19306925]
   occurs in: plasma membrane [PMID 19306925]
   part of: negative regulation of cilium assembly [PMID 31204173]
   small-molecule activator (+): lysophosphatidic acid (located in extracellular region)
   indirectly positively regulates (+) step 2 (AKT1 protein serine/threonine kinase activity) [PMID 19306925]

2. protein serine/threonine kinase activity, enabled by AKT1 [PMID 10983986]
   input: WDR44 [PMID 31204173]
   part of: negative regulation of cilium assembly [PMID 31204173]
   directly positively regulates (+) step 3 (WDR44 molecular sequestering activity) [PMID 10983986]

3. molecular sequestering activity, enabled by WDR44 [PMID 31204173]
   input: RAB11A [PMID 31204173]
   occurs in: endosome membrane [PMID 32344433]
   part of: regulation of vesicle-mediated transport (part of negative regulation of cilium assembly) [PMID 31204173]
   removes input for (-) step 4 (RAB11FIP3 protein-macromolecule adaptor activity) [PMID 31204173]

4. protein-macromolecule adaptor activity, enabled by RAB11FIP3 [PMID 25673879, PMID 26258637]
   input: ARF4 [PMID 25673879]; ASAP1 [PMID 25673879]; RAB8A [PMID 26258637]; RAB3IP [PMID 25673879]; RAB11A [PMID 25673879]
   occurs in: Golgi membrane (part of trans-Golgi network membrane) [PMID 25673879]
   part of: Golgi to plasma membrane protein transport (part of positive regulation of cilium assembly; part of protein localization to cilium) [PMID 25673879]
Other statements:
- extracellular region

Gene products: AKT1, ARF4, ASAP1, LPAR1, RAB11A, RAB11FIP3, RAB3IP, RAB8A, WDR44